Organism: Homo sapiens
EC: 2.1.1.-
Location: Nucleus; nucleolus
General function: Involved in RNA binding
Specific function: Involved in pre-rRNA processing. Utilizes the methyl donor S-adenosyl-L-methionine to catalyze the site-specific 2'- hydroxyl methylation of ribose moieties in pre-ribosomal RNA. Site specificity is provided by a guide RNA that base pairs with the substrate. Methylation occurs at a characteristic distance from the sequence involved in base pairing with the guide RNA
Domains: Fibrillarin (PF01269)

## Associated metabolites
S-Adenosylmethionine

## Gene Ontology
Function: rna binding; binding; methyltransferase activity; catalytic activity; transferase activity; transferase activity, transferring one-carbon groups; nucleic acid binding
Process: ncrna metabolic process; macromolecule metabolic process; cellular macromolecule metabolic process; metabolic process; rna metabolic process; rrna processing; rrna metabolic process; trna metabolic process; trna processing

## References
PMID 15489334, PMID 19608861, PMID 15057824, PMID 19007248, PMID 19054851, PMID 1846968, PMID 2026646, PMID 2414294, PMID 1714385, PMID 14583623, PMID 17498821

Protein: rRNA 2'-O-methyltransferase fibrillarin (gene FBL, UniProt P22087, HMDBP01856, locus 19q13.1); also called 34 kDa nucleolar scleroderma antigen